Pathway figure: Logic of EGFR/ErbB Signaling: Theoretical Properties and Analysis of High-Throughput Data
Paper: The Logic of EGFR/ErbB Signaling: Theoretical Properties and Analysis of High-Throughput Data. Regina Samaga, et al. PLoS Comput Biol. 2009 Aug;5(8):e1000438. PMC2710522, F1
Possible Homo sapiens genes, matched automatically to the figure's text: BTC, TGFA, AR, NRG3, EGF, NRG4, ERBB3, ERBB2, ERBB4, GRB2, SOS1, GAB1, RINL, RIN1, VAV2, PAK1, PDK1, PTEN, LIMK1, RHEB, MTOR, BAD, STAT1, STAT3

Caption: Blue circles symbolize AND connections. Inputs with default value 0 are indicated with red diamonds, inputs with default value 1 by green diamonds. Yellow diamonds stand for the outputs of the model. Gray hexagons represent the receptors (homodimers as well as heterodimers) and green hexagons stand for the 13 different ligands. Green ellipses symbolize reservoirs. The remaining species (symbolized with rectangles) are colored according to their function: red: kinases; blue: phosphatases; yellow: transcription factors; green: adaptor molecules; violet: small G proteins as well as GAPs and GEFs; black: other. The box in the upper part of the network contains binding of the ligands to the receptor and receptor dimerization, showing the high combinatorial complexity. Black arrows indicate activations, red blunt-ended lines stand for inhibitions. Dotted lines represent “late” interactions (with attribute τ = 2) that are excluded when studying the initial network response. Dashed lines indicate connections from reservoirs. Dummy species (see ) are not displayed.
